CCDC59: innate immunity interactions
Curated in InnateDB. Organism: Homo sapiens.

APP interacts with CCDC59 (physical association). protein array, PMID 21832049